Signalling mediated by plant after pathogen infection
Transmembrane proteins in grape immunity: current knowledge and methodological advances. Alessia Gallucci, et al. Front Plant Sci. 2024;15(NA). PMC11695348, F1

Overview of signalling mediated by plant after pathogen infection. After a plant is infected by a pathogen, triggers a signaling process. This begins with the recognition of Pathogen/Microbe-Associated Molecular Patterns (PAMPs/MAMPs) by pattern recognition receptors (PRRs) (A), which interact dynamically with co-receptors and receptor-like cytoplasmic kinases (RLCKS). Transphosphorylation occurs within the PRR complexes, initiating downstream signaling. These signals, originating from PRRs, are transmitted through phosphorylation cascades involving mitogen-activated protein kinases (MAPKs) and calcium-dependent protein kinases (CDPKs). This signaling pathway ultimately affects downstream targets like the NADPH oxidase RBOHD (B) during Pattern-Triggered Immunity (PTI). Additionally, many pathogens rely on glucose from host plants as a carbon source for their growth before they can successfully invade. Upon invading plants, pathogens release TAL effectors into host plant cells. These effectors prompt the expression of plant SWEETS (C), either directly or indirectly through the activation of transcription factors. As a result, sugar flows into the apoplast, providing nutrition for the pathogens
